Curated chemical-gene interactions, Comparative Toxicogenomics Database (part 7 of 10)
Organism: Mus musculus

- Lithium Chloride inhibits the reaction [the compound results in increased apoptotic process], in Organ of Corti, Cell Line, Transformed (PMID 39608515)
- MIR214 mRNA affects the reaction [ginkgolide B inhibits the reaction [the compound results in increased apoptotic process]], in Organ of Corti, Cell Line, Transformed (PMID 26768586)
- MIR486 mRNA affects the reaction [the compound results in increased apoptotic process], in Kidney Tubules (PMID 35279909)
- NFKB1 mutant form promotes the reaction [the compound results in increased apoptotic process], in Kidney Tubules, Proximal, Epithelial Cells, Cell Line, Transformed (PMID 23625948)
- NFKB1 mutant form promotes the reaction [TNF protein promotes the reaction [the compound results in increased apoptotic process]], in Kidney Tubules, Proximal, Epithelial Cells, Cell Line, Transformed (PMID 23625948)
- NFKB2 mutant form promotes the reaction [the compound results in increased apoptotic process], in Kidney Tubules, Proximal, Epithelial Cells, Cell Line, Transformed (PMID 23625948)
- NFKB2 mutant form promotes the reaction [TNF protein promotes the reaction [the compound results in increased apoptotic process]], in Kidney Tubules, Proximal, Epithelial Cells, Cell Line, Transformed (PMID 23625948)
- NOX4 protein inhibits the reaction [ginkgolide B inhibits the reaction [the compound results in increased apoptotic process]], in Organ of Corti, Cell Line, Transformed (PMID 26768586)
- nutlin 3 inhibits the reaction [the compound results in increased apoptotic process], in Kidney (PMID 32856486)
- Pentoxifylline promotes the reaction [the compound results in increased apoptotic process], in Cell Line, Tumor (PMID 9921918)
- pyrazolanthrone inhibits the reaction [TNF protein promotes the reaction [the compound results in increased apoptotic process]], in Kidney Tubules, Proximal, Cells, Cultured (PMID 23103562)
- RELA mutant form promotes the reaction [the compound results in increased apoptotic process], in Kidney Tubules, Proximal, Epithelial Cells, Cell Line, Transformed (PMID 23625948)
- RELA mutant form promotes the reaction [TNF protein promotes the reaction [the compound results in increased apoptotic process]], in Kidney Tubules, Proximal, Epithelial Cells, Cell Line, Transformed (PMID 23625948)
- Rutin inhibits the reaction [the compound results in increased apoptotic process], in Ovarian Follicle (PMID 33031932)
- [sarpogrelate co-treated with Carbidopa] inhibits the reaction [the compound results in increased apoptotic process], in Kidney Tubules, Proximal, Epithelial Cells (PMID 34560070)
- sarpogrelate inhibits the reaction [the compound results in increased apoptotic process], in Kidney Tubules, Proximal, Epithelial Cells (PMID 34560070)
- SHC1 protein inhibits the reaction [ginkgolide B inhibits the reaction [the compound results in increased apoptotic process]], in Organ of Corti, Cell Line, Transformed (PMID 26768586)
- Sirolimus inhibits the reaction [IGF2 protein inhibits the reaction [the compound results in increased apoptotic process]], in Myoblasts, Cell Line (PMID 12192598)
- Sodium Acetate inhibits the reaction [the compound results in increased apoptotic process], in Kidney Glomerulus, Cell Line (PMID 36372261)
- Streptozocin inhibits the reaction [the compound results in increased apoptotic process], in Kidney, Kidney Cortex (PMID 25665769)
- Streptozocin inhibits the reaction [the compound results in increased apoptotic process], in Kidney, Kidney Medulla (PMID 25665769)
- TNF protein promotes the reaction [the compound results in increased apoptotic process], in Kidney Tubules, Proximal, Epithelial Cells, Cell Line, Transformed (PMID 23625948)
- TNF protein promotes the reaction [the compound results in increased apoptotic process], in Kidney Tubules, Proximal, Cells, Cultured (PMID 23103562)
- TRP53 protein inhibits the reaction [ginkgolide B inhibits the reaction [the compound results in increased apoptotic process]], in Organ of Corti, Cell Line, Transformed (PMID 26768586)
- Ursodeoxycholic Acid inhibits the reaction [the compound results in increased apoptotic process], in Sensory Receptor Cells, Cell Line (PMID 18558085)
- wedelolactone promotes the reaction [TNF protein promotes the reaction [the compound results in increased apoptotic process]], in Kidney Tubules, Proximal, Cells, Cultured (PMID 23103562)
- Y 27632 promotes the reaction [the compound results in increased apoptotic process], in Kidney Tubules, Proximal, Epithelial Cells, Cell Line, Transformed (PMID 23625948)
- Y 27632 promotes the reaction [TNF protein promotes the reaction [the compound results in increased apoptotic process]], in Kidney Tubules, Proximal, Epithelial Cells, Cell Line, Transformed (PMID 23625948)
- the compound affects aspartate metabolic process, in Serum (PMID 36100043)
- [the compound affects aspartate metabolic process] which results in decreased abundance of Aspartic Acid, in Serum (PMID 36100043)
- the compound results in decreased auditory receptor cell development, in Cochlea (PMID 34302894)
- ferrostatin-1 inhibits the reaction [the compound results in decreased auditory receptor cell development], in Cochlea (PMID 34302894)
- the compound results in increased autophagosome assembly, in Cochlea, Cell Line, Transformed (PMID 31220555)
- GSK3B protein affects the reaction [the compound results in increased autophagosome assembly], in Cochlea, Cell Line, Transformed (PMID 31220555)
- Lithium Chloride promotes the reaction [the compound results in increased autophagosome assembly], in Cochlea, Cell Line, Transformed (PMID 31220555)
- Acetylcysteine inhibits the reaction [the compound results in increased autophagy], in Liver (PMID 30550853)
- Chloroquine inhibits the reaction [the compound results in increased autophagy], in Liver (PMID 30550853)
- the compound results in increased autophagy, in Liver (PMID 30550853)
- the compound results in increased blood coagulation, intrinsic pathway, in Plasma (PMID 31874189)
- Aspirin inhibits the reaction [the compound results in decreased calcium-dependent ATPase activity], in Kidney (PMID 37179038)
- the compound results in decreased calcium-dependent ATPase activity, in Kidney (PMID 37179038)
- the compound affects carnitine metabolic process, in Serum (PMID 35447140)
- [the compound affects carnitine metabolic process] which affects the abundance of Palmitoylcarnitine, in Serum (PMID 35447140)
- Palmitoylcarnitine affects the reaction [[the compound affects carnitine metabolic process] which affects the abundance of Palmitoylcarnitine], in Serum (PMID 35447140)
- the compound affects carnosine metabolic process, in Serum (PMID 36100043)
- [the compound affects carnosine metabolic process] which results in increased abundance of N-acetylcarnosine, in Serum (PMID 36100043)
- the compound results in decreased cell-cell adhesion, in Kidney Tubules, Proximal, Epithelial Cells, Cell Line, Transformed (PMID 23625948)
- RELB mutant form inhibits the reaction [TNF protein promotes the reaction [the compound results in decreased cell-cell adhesion]], in Kidney Tubules, Proximal, Epithelial Cells, Cell Line, Transformed (PMID 23625948)
- TNF protein promotes the reaction [the compound results in decreased cell-cell adhesion], in Kidney Tubules, Proximal, Epithelial Cells, Cell Line, Transformed (PMID 23625948)
- Caffeine inhibits the reaction [the compound results in decreased cell cycle], in T-Lymphocytes, Cell Line, Tumor (PMID 9098629)
- the compound results in decreased cell cycle, in T-Lymphocytes, Cell Line, Tumor (PMID 9098629)
- 2-tert-butylhydroquinone inhibits the reaction [the compound results in increased cell death], in Hair Cells, Auditory, Cells, Cultured (PMID 32428544)
- 2-tert-butylhydroquinone inhibits the reaction [the compound results in increased cell death], in Hair Cells, Auditory, Outer (PMID 32428544)
- [ARIH1 mutant form results in increased susceptibility to the compound] which results in increased cell death, in Embryonic Stem Cells (PMID 25624349)
- [the compound co-treated with Resveratrol] results in increased cell death, in Skin, Cell Line, Tumor (PMID 24449132)
- the compound results in increased cell death, in Skin, Cell Line, Tumor (PMID 24449132)
- the compound results in increased cell death, in Spermatozoa (PMID 28606469)
- the compound results in increased cell death, in Hair Cells, Auditory, Outer (PMID 32428544)
- the compound results in increased cell death, in Hair Cells, Auditory, Cells, Cultured (PMID 32428544)
- the compound results in increased cell death, in Cochlea (PMID 34089817)
- the compound results in increased cell death, in Kidney Tubules, Proximal (PMID 34089817)
- GJA1 protein affects the reaction [[the compound co-treated with Resveratrol] results in increased cell death], in Skin, Cell Line, Tumor (PMID 24449132)
- Nicotinamide Mononucleotide inhibits the reaction [the compound results in increased cell death], in Cochlea (PMID 34089817)
- [Resveratrol co-treated with the compound] results in increased cell death, in Skin, Cell Line, Tumor (PMID 24449132)
- Resveratrol inhibits the reaction [the compound results in increased cell death], in Spermatozoa (PMID 28606469)
- the compound results in decreased cell growth, in Lung, Cell Line, Tumor (PMID 37956922)
- the compound results in decreased cell growth, in Skin, Cell Line, Tumor (PMID 29273566)
- 3-(3-chloro-4-hydroxyphenylamino)-4-(4-nitrophenyl)-1H-pyrrole-2,5-dione inhibits the reaction [the compound results in decreased cell population proliferation], in Organ of Corti, Cell Line (PMID 24560772)
- Acetylcysteine affects the reaction [[Valproic Acid co-treated with the compound co-treated with Pemetrexed] results in decreased cell population proliferation] (PMID 19351772)
- Acetylcysteine inhibits the reaction [the compound results in decreased cell population proliferation], in Ovarian Follicle (PMID 33031932)
- the compound inhibits the reaction [[9,10-Dimethyl-1,2-benzanthracene co-treated with Croton Oil] results in increased cell population proliferation], in Skin (PMID 37352108)
- the compound promotes the reaction [NPPC protein inhibits the reaction [[9,10-Dimethyl-1,2-benzanthracene co-treated with Croton Oil] results in increased cell population proliferation]], in Skin (PMID 37352108)
- the compound results in decreased cell population proliferation, in Organ of Corti, Cell Line (PMID 24560772)
- the compound results in decreased cell population proliferation, in Organ of Corti, Cell Line, Transformed (PMID 26768586)
- the compound results in decreased cell population proliferation, in Skin, Cell Line, Tumor (PMID 24449132)
- the compound results in decreased cell population proliferation, in Liver, Cell Line, Tumor (PMID 28834734)
- the compound results in decreased cell population proliferation, in Ovarian Follicle (PMID 33031932)
- CTNNB1 mutant form inhibits the reaction [SB 216763 inhibits the reaction [the compound results in decreased cell population proliferation]], in Organ of Corti, Cell Line (PMID 24560772)
- ginkgolide B inhibits the reaction [the compound results in decreased cell population proliferation], in Organ of Corti, Cell Line, Transformed (PMID 26768586)
- MIR214 mRNA affects the reaction [ginkgolide B inhibits the reaction [the compound results in decreased cell population proliferation]], in Organ of Corti, Cell Line, Transformed (PMID 26768586)
- NOX4 protein inhibits the reaction [ginkgolide B inhibits the reaction [the compound results in decreased cell population proliferation]], in Organ of Corti, Cell Line, Transformed (PMID 26768586)
- NPPC protein promotes the reaction [the compound inhibits the reaction [[9,10-Dimethyl-1,2-benzanthracene co-treated with Croton Oil] results in increased cell population proliferation]], in Skin (PMID 37352108)
- Resveratrol promotes the reaction [the compound results in decreased cell population proliferation], in Skin, Cell Line, Tumor (PMID 24449132)
- Rutin inhibits the reaction [the compound results in decreased cell population proliferation], in Ovarian Follicle (PMID 33031932)
- SB 216763 inhibits the reaction [the compound results in decreased cell population proliferation], in Organ of Corti, Cell Line (PMID 24560772)
- SHC1 protein inhibits the reaction [ginkgolide B inhibits the reaction [the compound results in decreased cell population proliferation]], in Organ of Corti, Cell Line, Transformed (PMID 26768586)
- [SLC39A8 protein results in increased susceptibility to the compound] which results in decreased cell population proliferation, in Embryo, Mammalian, Fibroblasts (PMID 30342059)
- TRP53 protein inhibits the reaction [ginkgolide B inhibits the reaction [the compound results in decreased cell population proliferation]], in Organ of Corti, Cell Line, Transformed (PMID 26768586)
- [Valproic Acid co-treated with the compound co-treated with Pemetrexed] results in decreased cell population proliferation (PMID 19351772)
- Aspirin inhibits the reaction [the compound results in decreased cell redox homeostasis], in Kidney (PMID 37179038)
- the compound results in decreased cell redox homeostasis, in Kidney (PMID 37179038)
- the compound affects cellular iron ion homeostasis, in Kidney (PMID 34785303)
- [the compound affects cellular iron ion homeostasis] which results in increased abundance of Iron, in Kidney (PMID 34785303)
- ferrostatin-1 inhibits the reaction [[the compound affects cellular iron ion homeostasis] which results in increased abundance of Iron], in Kidney (PMID 34785303)
- gap 27 peptide inhibits the reaction [[the compound affects cellular iron ion homeostasis] which results in increased abundance of Iron], in Kidney (PMID 34785303)
- the compound results in increased cellular lipid catabolic process, in Kidney (PMID 24865317)
- Lutein inhibits the reaction [the compound results in increased cellular lipid catabolic process], in Kidney (PMID 24865317)
- 2-tert-butylhydroquinone inhibits the reaction [the compound results in decreased cellular metabolic process], in Hair Cells, Auditory, Cell Line, Transformed (PMID 32428544)
- 3-methyladenine affects the reaction [GSK3B protein affects the reaction [the compound results in decreased cellular metabolic process]], in Cochlea, Cell Line, Transformed (PMID 31220555)
- 3-methyladenine inhibits the reaction [Lithium Chloride inhibits the reaction [the compound results in decreased cellular metabolic process]], in Cochlea, Cell Line, Transformed (PMID 31220555)
- [Arsenic Trioxide co-treated with the compound] results in decreased cellular metabolic process, in Ascitic Fluid, Tumor Cells, Cultured (PMID 31149761)
- Cimetidine inhibits the reaction [the compound results in decreased cellular metabolic process], in Organ of Corti, Cell Line, Transformed (PMID 39947413)
- the compound results in decreased cellular metabolic process, in Cochlea, Cell Line (PMID 31256211)
- the compound results in decreased cellular metabolic process, in Cochlea, Cell Line, Transformed (PMID 31220555)
- the compound results in decreased cellular metabolic process, in Lung, Cell Line, Tumor (PMID 37956922)
- the compound results in decreased cellular metabolic process, in Ascitic Fluid, Tumor Cells, Cultured (PMID 31149761)
- the compound results in decreased cellular metabolic process, in Peritoneum, Macrophages (PMID 32461103)
- the compound results in decreased cellular metabolic process, in Hair Cells, Auditory, Cell Line, Transformed (PMID 32428544)
- the compound results in decreased cellular metabolic process, in Hair Cells, Auditory, Cell Line (PMID 33631298)
- the compound results in decreased cellular metabolic process, in Ovarian Follicle, Mitochondria (PMID 33031932)
- the compound results in decreased cellular metabolic process, in Organ of Corti, Hair Cells, Auditory, Outer, Cell Line (PMID 34302894)
- the compound results in decreased cellular metabolic process, in Embryo, Mammalian, Cell Line, Tumor (PMID 35219798)
- the compound results in decreased cellular metabolic process, in Ventromedial Hypothalamic Nucleus, Neurons (PMID 37769865)
- the compound results in decreased cellular metabolic process, in Organ of Corti, Cell Line, Transformed (PMID 39608515, 39947413)
- [the compound results in decreased cellular metabolic process] which results in decreased expression of FOS protein, in Ventromedial Hypothalamic Nucleus, Neurons (PMID 37769865)
- the compound results in increased cellular metabolic process, in Arcuate Nucleus of Hypothalamus, Neurons (PMID 37769865)
- the compound results in increased cellular metabolic process, in Dorsomedial Hypothalamic Nucleus, Neurons (PMID 37769865)
- the compound results in increased cellular metabolic process, in Paraventricular Hypothalamic Nucleus, Neurons (PMID 37769865)
- [the compound results in increased cellular metabolic process] which results in increased expression of FOS protein, in Arcuate Nucleus of Hypothalamus, Neurons (PMID 37769865)
- [the compound results in increased cellular metabolic process] which results in increased expression of FOS protein, in Dorsomedial Hypothalamic Nucleus, Neurons (PMID 37769865)
- [the compound results in increased cellular metabolic process] which results in increased expression of FOS protein, in Paraventricular Hypothalamic Nucleus, Neurons (PMID 37769865)
- Deferoxamine inhibits the reaction [the compound results in decreased cellular metabolic process], in Organ of Corti, Hair Cells, Auditory, Outer, Cell Line (PMID 34302894)
- ferrostatin-1 inhibits the reaction [the compound results in decreased cellular metabolic process], in Organ of Corti, Hair Cells, Auditory, Outer, Cell Line (PMID 34302894)
- GSK3B protein affects the reaction [the compound results in decreased cellular metabolic process], in Cochlea, Cell Line, Transformed (PMID 31220555)
- Imatinib Mesylate inhibits the reaction [the compound results in decreased cellular metabolic process], in Embryo, Mammalian, Cell Line, Tumor (PMID 35219798)
- Lithium Chloride inhibits the reaction [the compound results in decreased cellular metabolic process], in Cochlea, Cell Line, Transformed (PMID 31220555)
- Lithium Chloride inhibits the reaction [the compound results in decreased cellular metabolic process], in Organ of Corti, Cell Line, Transformed (PMID 39608515)
- Rutin inhibits the reaction [the compound results in decreased cellular metabolic process], in Ovarian Follicle, Mitochondria (PMID 33031932)
- ursodoxicoltaurine inhibits the reaction [the compound results in decreased cellular metabolic process], in Hair Cells, Auditory, Cell Line (PMID 33631298)
- the compound results in increased cellular response to DNA damage stimulus, in Spermatogonia, Cell Line, Transformed (PMID 24571982)
- the compound results in increased cellular response to DNA damage stimulus (PMID 28606469)
- the compound results in increased cellular response to DNA damage stimulus, in Skin, Cell Line, Tumor (PMID 29273566)
- Resveratrol inhibits the reaction [the compound results in increased cellular response to DNA damage stimulus] (PMID 28606469)
- Acetylcysteine inhibits the reaction [[[the compound results in increased cellular response to xenobiotic stimulus] which results in increased release from viral latency] which results in increased viral DNA genome replication] (PMID 30550853)
- Chloroquine inhibits the reaction [[[the compound results in increased cellular response to xenobiotic stimulus] which results in increased release from viral latency] which results in increased viral DNA genome replication] (PMID 30550853)
- the compound results in increased cellular response to xenobiotic stimulus (PMID 30550853)
- [the compound results in increased cellular response to xenobiotic stimulus] which results in increased release from viral latency (PMID 30550853)
- [[the compound results in increased cellular response to xenobiotic stimulus] which results in increased release from viral latency] which results in increased viral DNA genome replication (PMID 30550853)
- the compound affects cellular senescence, in Kidney Glomerulus, Cell Line (PMID 36372261)
- Sodium Acetate inhibits the reaction [the compound affects cellular senescence], in Kidney Glomerulus, Cell Line (PMID 36372261)
- the compound affects choline metabolic process, in Serum (PMID 35447140)
- [the compound affects choline metabolic process] which affects the abundance of Choline, in Serum (PMID 35447140)
- Omeprazole affects the reaction [[the compound affects choline metabolic process] which affects the abundance of Choline], in Serum (PMID 35447140)
- the compound results in increased chromatin binding, in Kidney (PMID 35842499)
- 2-tert-butylhydroquinone inhibits the reaction [the compound results in decreased cochlear hair cell ribbon synapse], in Hair Cells, Auditory, Inner (PMID 32428544)
- the compound results in decreased cochlear hair cell ribbon synapse, in Hair Cells, Auditory, Inner (PMID 32428544)
- [1-(4-(6-bromobenzo(1,3)dioxol-5-yl)-3a,4,5,9b-tetrahydro-3H-cyclopenta(c)quinolin-8-yl)ethanone co-treated with Phosphorus, Dietary] inhibits the reaction [the compound results in increased collagen fibril organization], in Kidney (PMID 38795875)
- 2-(4-(2-carboxyethyl)phenethylamino)-5'-N-ethylcarboxamidoadenosine inhibits the reaction [[Phosphorus, Dietary co-treated with the compound] results in increased collagen fibril organization], in Kidney Cortex (PMID 39332792)
- 2-(4-(2-carboxyethyl)phenethylamino)-5'-N-ethylcarboxamidoadenosine inhibits the reaction [[Phosphorus, Dietary co-treated with the compound] results in increased collagen fibril organization], in Kidney Medulla (PMID 39332792)
- ambrisentan inhibits the reaction [the compound results in increased collagen fibril organization], in Kidney (PMID 39892498)
- the compound results in increased collagen fibril organization, in Kidney (PMID 38795875, 39892498)
- the compound results in increased collagen fibril organization, in Kidney Tubules (PMID 34533242)
- [Phosphorus, Dietary co-treated with the compound] results in increased collagen fibril organization, in Kidney Cortex (PMID 39332792)
- [Phosphorus, Dietary co-treated with the compound] results in increased collagen fibril organization, in Kidney Medulla (PMID 39332792)
- rosamultin inhibits the reaction [the compound results in increased collagen fibril organization], in Kidney Tubules (PMID 34533242)
- [the compound results in increased creatine biosynthetic process] which results in increased abundance of Creatine, in Serum (PMID 37087747)
- 2-(4-(2-carboxyethyl)phenethylamino)-5'-N-ethylcarboxamidoadenosine inhibits the reaction [[[Phosphorus, Dietary co-treated with the compound] affects creatinine metabolic process] which results in increased abundance of Creatinine], in Serum (PMID 39332792)
- 3-(4-dimethylamino-naphthalen-1-ylmethylene)-1,3-dihydro-indol-2-one promotes the reaction [[the compound affects creatinine metabolic process] which results in increased abundance of Creatinine], in Serum (PMID 34658261)
- 6-methylflavone inhibits the reaction [[the compound affects creatinine metabolic process] which results in increased abundance of Creatinine], in Serum (PMID 37057715)
- ambrisentan inhibits the reaction [[the compound affects creatinine metabolic process] which results in increased abundance of Creatinine], in Serum (PMID 39892498)
- ATG7 gene mutant form inhibits the reaction [trichostatin A inhibits the reaction [the compound results in decreased creatinine metabolic process]], in Serum (PMID 29476062)
- ATG7 gene mutant form inhibits the reaction [trichostatin A inhibits the reaction [[the compound results in decreased creatinine metabolic process] which results in increased abundance of Creatinine]], in Serum (PMID 29476062)
- ATG7 gene mutant form promotes the reaction [the compound results in decreased creatinine metabolic process], in Serum (PMID 29476062)
- ATG7 gene mutant form promotes the reaction [[the compound results in decreased creatinine metabolic process] which results in increased abundance of Creatinine], in Serum (PMID 29476062)
- biochanin A inhibits the reaction [[the compound affects creatinine metabolic process] which results in increased abundance of Creatinine], in Serum (PMID 37057715)
- Carbidopa inhibits the reaction [[the compound affects creatinine metabolic process] which results in increased abundance of Creatinine], in Serum (PMID 34560070)
- Chloroquine inhibits the reaction [trichostatin A inhibits the reaction [the compound results in decreased creatinine metabolic process]], in Serum (PMID 29476062)
- Chloroquine inhibits the reaction [trichostatin A inhibits the reaction [[the compound results in decreased creatinine metabolic process] which results in increased abundance of Creatinine]], in Serum (PMID 29476062)
- Chloroquine promotes the reaction [the compound results in decreased creatinine metabolic process], in Serum (PMID 29476062)
- Chloroquine promotes the reaction [[the compound results in decreased creatinine metabolic process] which results in increased abundance of Creatinine], in Serum (PMID 29476062)
- chrysin inhibits the reaction [[the compound affects creatinine metabolic process] which results in increased abundance of Creatinine], in Serum (PMID 37057715)
- the compound affects creatinine metabolic process, in Serum (PMID 24975837, 29752894, 32787450)
- the compound affects creatinine metabolic process, in Urine (PMID 29752894, 34533242)
- [the compound affects creatinine metabolic process] which results in decreased abundance of Creatinine, in Urine (PMID 34533242)
- [the compound affects creatinine metabolic process] which results in increased abundance of Creatinine, in Serum (PMID 32787450, 34423507, 34476871)
- the compound results in decreased creatinine metabolic process, in Serum (PMID 28119452, 29476062, 35367536)
- [the compound results in decreased creatinine metabolic process] which results in increased abundance of Creatinine, in Serum (PMID 28119452, 29476062, 35367536)
- ginsenoside Rg3 inhibits the reaction [[the compound affects creatinine metabolic process] which results in increased abundance of Creatinine], in Serum (PMID 34423507)
- icatibant inhibits the reaction [the compound affects creatinine metabolic process], in Serum (PMID 24975837)
- Luteolin inhibits the reaction [[the compound affects creatinine metabolic process] which results in increased abundance of Creatinine], in Serum (PMID 37057715)
- Melatonin inhibits the reaction [the compound results in decreased creatinine metabolic process], in Serum (PMID 35367536)
- Melatonin inhibits the reaction [[the compound results in decreased creatinine metabolic process] which results in increased abundance of Creatinine], in Serum (PMID 35367536)
- pectolinarigenin inhibits the reaction [[the compound affects creatinine metabolic process] which results in increased abundance of Creatinine], in Serum (PMID 37057715)
- pevonedistat inhibits the reaction [[the compound affects creatinine metabolic process] which results in increased abundance of Creatinine], in Serum (PMID 34476871)
- [Phosphorus, Dietary co-treated with 1-(4-(6-bromobenzo(1,3)dioxol-5-yl)-3a,4,5,9b-tetrahydro-3H-cyclopenta(c)quinolin-8-yl)ethanone] inhibits the reaction [[the compound affects creatinine metabolic process] which results in increased abundance of Creatinine], in Serum (PMID 38795875)
- [Phosphorus, Dietary co-treated with the compound] affects creatinine metabolic process, in Serum (PMID 39332792)

Compound: Cisplatin (MeSH D002945)
